Organism: Homo sapiens
Source: DisGeNet, disease

Members (2):
1. COL4A3, COL4A4

Category: Hematuria, Benign Familial